L-Olivosyl-oleandolide (cpd08788) in ModelSEED biochemistry

formula C26H44O10, charge 0, mass 516.0; SMILES C[C@@H]1[C@@H](O)[C@@H](C)C[C@@]2(CO2)C(=O)[C@H](C)[C@@H](O)[C@@H](C)[C@@H](C)OC(=O)[C@H](C)[C@H]1O[C@H]1C[C@H](O)[C@@H](O)[C@H](C)O1; InChIKey SBBLTTCUMKGRJI-GYHYDPCPSA-N

Synonyms: (3R,5R,6S,7R,8R,11R,12S,13R,14S,15S)-6,14-dihydroxy-5,7,8,11,13,15-hexamethyl-4,10-dioxo-1,9-dioxaspiro[2.13]hexadec-12-yl 2,6-dideoxy-alpha-L-arabino-hexopyranoside

KEGG C11991; MetaCyc CPD-13826; ChEBI 29614

Formed in:
- dTDP-L-olivose + Oleandolide <=> H+ + dTDP + L-Olivosyl-oleandolide (rxn04316, EC 2.4.1.-)
- H2O [inside] + ATP [inside] + L-Olivosyl-oleandolide [inside] => ADP [inside] + Phosphate [inside] + H+ [inside] + L-Olivosyl-oleandolide [outside] (rxn18768, EC 3.6.3.44)
Consumed in:
- S-Adenosyl-L-methionine + L-Olivosyl-oleandolide <=> S-Adenosyl-homocysteine + H+ + L-Oleandrosyl-oleandolide (rxn04317, EC 2.1.1.239)